Possible Homo sapiens genes, matched automatically to the figure's text: CD80, CD86, CTLA4, CD4, LAT, CD28, LCK, PLCG1, ZAP70, GRB2

Caption: The role of SHP2 in T cell signaling and immune checkpoint inhibition. (A) The figure illustrates how immune checkpoint inhibitors (ICIs) enhance T cell-mediated anti-tumor responses. Normally, tumor cells express immune checkpoint ligands (such as PD-L1), which bind to immune checkpoint receptors (such as PD-1) on T cells. This interaction suppresses T cell activation, leading to immune evasion by the tumor. ICIs (represented as therapeutic antibodies in blue) block the binding between the checkpoint receptor and its ligand, preventing inhibitory signaling. As a result, T cell receptor (TCR) signaling and co-stimulatory signals are restored, leading to the reactivation of cytotoxic T cells. This reactivation promotes T cell proliferation, cytokine production, and direct tumor cell killing, thereby enhancing anti-tumor immunity. (B) This schematic outlines the signaling pathways involved in T cell activation and immune checkpoint inhibition. Upon engagement of cytokine receptors (CRs) and the T cell receptor (TCR), tyrosine phosphorylation-based signaling cascades are triggered, with key contributions from the TCR, CRs, and co-stimulatory signals (e.g., CD3, CD4). These signals activate tyrosine kinases such as Janus kinase (JAK) or Zeta-chain-associated protein kinase 70 (ZAP70), initiating downstream tyrosine phosphorylation events that regulate T cell activation and function. The figure further illustrates the activation of several downstream signaling pathways, including JAK/Signal Transducer and Activator of Transcription (STAT), Phosphoinositide 3-kinase/Protein Kinase B (PI3K/AKT), Phospholipase C gamma 1 (PLC-γ1), GRB2/SOS, and Ras-related C3 botulinum toxin substrate (RAC). These pathways play vital roles in promoting T cell proliferation, cytokine production, immune surveillance, and pro-inflammatory responses, including the activation of M1-like macrophages. SHP2 is crucial in regulating these signaling pathways. It negatively modulates the activation of T cells by dephosphorylating key components such as JAK/STATs, ZAP70, CD28, and Linker for activation of T cells (LAT). The inhibitory role of SHP2 is a key target for immune checkpoint inhibitors (ICIs), which block this secondary inhibition, thereby enhancing T cell activation and promoting a stronger immune response. Created in BioRender. Paniagua Bojorges, A. (2025) https://BioRender.com/8d0508f
Paper: SHP2: A Redox-Sensitive Regulator Linking Immune Checkpoint Inhibitor Therapy to Cancer Treatment and Vascular Risk. Silvia Fernanda López Moreno, et al. Antioxidants (Basel). 2025 Dec;14(12). PMC12729712, F4
Pathway figure: SHP2 in T cell signaling and immune checkpoint inhibition
